Pathway figure: Metabolic pathways targeted by anti-cryptosporidial drugs
Paper: Treating cryptosporidiosis: A review on drug discovery strategies. Anne-Charlotte Lenière, et al. Int J Parasitol Drugs Drug Resist. 2024 Aug;25(NA). PMC11066572, F1
Text mining of the figure suggests these Homo sapiens genes: NT5C2, H1-0, H1-1, H1-2, H1-3, H1-4, H1-5, H1-6, H1-7, H1-8, H1-10, H2AB1, H2AJ, H2AZ2, H2AX, MACROH2A1, MACROH2A2, H2AZ1, H2AC1, H2AC6, H2AC7, H2AC12, H2AC14, H2AC21, H2AC20, H2AC25, H2BC1, H2BC3, H2BC5, H2BC9, H2BC11, H2BC12, H2BC13, H2BC14, H2BC15, H2BC17, H2BC18, H2BC19P, H2BC20P, H2BC21, H2BC26, H2BC12L, H2BW2, H2BW1, H3-4, H3-5, H4C7, TMPRSS11D, IMPA1, BRAP, HDAC9, HDAC1, HDAC2, HDAC3, HDAC8, HDAC4, HDAC5, HDAC7, HDAC6, HDAC10, SIRT1, SIRT2, SIRT3, SIRT4, SIRT5, SIRT6, SIRT7, HDAC11, HK1, GCK, HK2, HK3, CSF2, LAMC2, CAT, CRAT, GLYAT

Caption: Metabolic pathways targeted by anti-cryptosporidial drugs. Several drugs against Cryptosporidium exhibit inhibiting effects on nuclear- (in grey) as well as cytoplasmic-located biochemical processes. In this figure, a Cryptosporidium parasite is represented in its intracellular but extracytoplasmic host location within the parasitophorous vacuole. Molecule exchanges between host cell and the parasite take place through the electron dense connection. Surrounding the parasite, the purple text refers to the name of compounds inhibiting specific metabolic pathways. In the nucleus, the histone acetylation process (via histone deacetylase) as well as mRNA maturation (via polyadenylation specificity factor 3) are both inhibited by drugs. In the cytoplasm the glycolytic pathway (in orange) could be impeded by the action on three different enzymes (phosphoglucose isomerase, pyruvate kinase and lactate dehydrogenase). Regarding the fatty acids pathway (in yellow), inhibitors were identified as acting on acyl-CoA synthetase). Calcium regulated processes (in purple) were also described as target sites by the inhibition of calcium dependent kinases. In the phosphatidyl inositol phosphorylating process, the inhibition of a kinase (CpPi(4)K) exhibited a strong activity by reducing parasite growth (in Pink). In the mechanism linking amino acids (phenylalanyl, lysyl or methionyl)) to their specific tRNA, actions of tRNA synthetases are also altered by therapeutic drugs (in blue). Finally, the guanosine synthesis pathway (in green) is inhibited by action on the inosine-5 monophosphate dehydrogenase. In red are the enzymes seen to be targeted by anticryptosporidial drugs. In order to make the figure readable, the glycolytic pathway has been reduced to the set of enzymes affected by anti-parasitic compounds. (For interpretation of the references to color in this figure legend, the reader is referred to the Web version of this article.)
